# GATA4 (GATA binding protein 4)

Organism: Homo sapiens
Source: HTRIdb
Content: experimentally verified transcription factor binding to human genes, grouped by technique and paper

Electrophoretic Mobility Shift Assay, PMID 14555463 (1):
- NOS3 (nitric oxide synthase 3)

Electrophoretic Mobility Shift Assay, PMID 19276186 (1):
ERBB2

Electrophoretic Mobility Shift Assay, PMID 7791790 (1):
IL5
